Regulon: PA1520 regulon
Organism: Pseudomonas putida KT2440
Source: RegPrecise 3
Regulator type: Transcription factor
Size: 18 genes in 8 operons
Method: comparative genomics reconstruction; positions are relative to the first gene's start codon
Biological process: Xanthine utilization; Allantoin utilization
Regulator family: GntR/Others
Regulator locus tag: PP4283
Regulog: PA1520 - Pseudomonadaceae

Regulated operons:
Operon PA0476-PSEEN1659
  Sites: TTGTACACAA at -427 (score 4.8); TTGTATACAA at -166 (score 4.7)
  PA0476 (PP4309): Hydantoin permease
  PSEEN1659 (PP4310): Hydantoin racemase (EC 5.1.99.-)
Operon gcl-hyi-garR
  Sites: TTGTATACAA at -175 (score 4.7); TTGTATACAA at -35 (score 4.7)
  gcl (PP4297): Glyoxylate carboligase (EC 4.1.1.47)
  hyi (PP4298): Hydroxypyruvate isomerase (EC 5.3.1.22)
  garR (PP4299): 2-hydroxy-3-oxopropionate reductase (EC 1.1.1.60)
Operon PA1520
  Sites: TTGTGTACAA at -144 (score 4.8); CTGTGTACAA at -45 (score 4.6)
  PA1520 (PP4283): Transcriptional regulator, GntR family
Operon PA1518
  Sites: TTGTATACAA at -323 (score 4.7); TTGTGTACAA at -118 (score 4.8)
  PA1518 (PP4285): 5-hydroxyisourate hydrolase
Operon PA1517-uraO-allA-PA1513-PA1507-PP4291-PP4292-PSEEN1679
  Sites: TTGTACACAA at -291 (score 4.8); TTGTATACAA at -86 (score 4.7)
  PA1517 (PP4286): putative uricase
  uraO (PP4287): Urate oxidase (EC 1.7.3.3)
  allA (PP4288): Ureidoglycolate hydrolase (EC 3.5.3.19)
  PA1513 (PP4289): conserved hypothetical membrane protein, paralogue of Y20848
  PA1507 (PP4290): Xanthine/uracil permease
  PP4291: Nucleoside-binding outer membrane protein
  PP4292: hypothetical protein
  PSEEN1679 (PP4293): Nucleoside-binding outer membrane protein
Operon PA2938
  Sites: TTGTACACAC at -181 (score 4.3); TTGTATACAA at -78 (score 4.7)
  PA2938 (PP4643): Xanthine/uracil permease family protein
Operon PA1503
  Sites: TTGTATACAA at -232 (score 4.7); TTGTATACAA at -92 (score 4.7)
  PA1503 (PP4296): GlcG protein
Operon PA1519
  Sites: TTGTACACAG at -245 (score 4.6); TTGTACACAA at -146 (score 4.8)
  PA1519 (PP4284): Xanthine/uracil/thiamine/ascorbate permease family protein
